EC 3.4.22.56: caspase-3 (BRENDA) (part 4 of 13)
Reaction: strict requirement for an Asp residue at positions P1 and P4. It has a preferred cleavage sequence of Asp-Xaa-Xaa-Asp-/- with a hydrophobic amino-acid residue at P2 and a hydrophilic amino-acid residue at P3, although Val or Ala are also accepted at this position

Substrates and products (continued):
- acetyl-DEVD-7-amido-4-methylcoumarin + H2O -> acetyl-DEVD + 7-amino-4-methylcoumarin (high activity); Danio rerio [Yabu 2001]
- acetyl-DQMD-4-nitroanilide + H2O -> acetyl-DQMD + 4-nitroaniline; Homo sapiens [Talanian 1997]
- acetyl-IETD-7-amido-4-methylcoumarin + H2O -> acetyl-IETD + 7-amino-4-methylcoumarin (low activity towards the caspase-6 and caspase-8 substrate); Danio rerio [Yabu 2001]
- acetyl-L-Asp-L-Glu-L-Val-L-Asp-4-nitroanilide + H2O -> acetyl-L-Asp-L-Glu-L-Val-L-Asp + 4-nitroaniline; Homo sapiens [Fang 2006]
- acetyl-L-Asp-L-Glu-L-Val-L-Asp-7-amido-4-methylcoumarin + H2O -> acetyl-L-Asp-L-Glu-L-Val-L-Asp + 7-amino-4-methylcoumarin; Homo sapiens [Ganesan 2006a]
- acetyl-L-Asp-L-Met-L-Gln-L-Asp-4-nitroanilide + H2O -> acetyl-L-Asp-L-Met-L-Gln-L-Asp + 4-nitroaniline; Homo sapiens [Fang 2006]
- acetyl-L-Asp-L-Val-L-Ala-L-Asp-4-nitroanilide + H2O -> acetyl-L-Asp-L-Val-L-Ala-L-Asp + 4-nitroaniline; Homo sapiens [Fang 2006]
- acetyl-L-Leu-L-Asp-L-Val-L-Ala-L-Asp-4-nitroanilide + H2O -> acetyl-L-Leu-L-Asp-L-Val-L-Ala-L-Asp + 4-nitroaniline; Homo sapiens [Fang 2006]
- acetyl-L-Val-L-Asp-L-Val-L-Ala-L-Asp-4-nitroanilide + H2O -> acetyl-L-Val-L-Asp-L-Val-L-Ala-L-Asp + 4-nitroaniline; Homo sapiens [Fang 2006]
- acetyl-LEHD-4-methylcoumarin-7-amide + H2O -> acetyl-LEHD + 7-amino-4-methylcoumarin; Danio rerio [Valencia 2007]
- acetyl-LEHD-7-amido-4-methylcoumarin + H2O -> acetyl-LEHD + 7-amino-4-methylcoumarin (low activity towards the caspase-9 substrate); Danio rerio [Yabu 2001]
- acetyl-VDQMDGW-amide + H2O -> ?; Homo sapiens [Talanian 1997]
- acetyl-VDQMDGW-amide + H2O -> ? (preferred peptide substrate); Homo sapiens [Guo 2001]
- acetyl-VDQQD-4-nitroanilide + H2O -> acetyl-VDQQD + 4-nitroaniline; Homo sapiens [Talanian 1997]
- acetyl-VDVAD-4-nitroanilide + H2O -> acetyl-VAVAD + 4-nitroaniline; Homo sapiens [Talanian 1997]
- acetyl-VEID-4-methylcoumarin-7-amide + H2O -> acetyl-VEID + 7-amino-4-methylcoumarin; Danio rerio [Valencia 2007]
- acetyl-VEID-4-nitroanilide + H2O -> acetyl-VEID + 4-nitroaniline; Homo sapiens [Talanian 1997]
- acetyl-VQVD-4-nitroanilide + H2O -> acetyl-VQVD + 4-nitroaniline; Homo sapiens [Talanian 1997]
- acetyl-YEVD-4-nitroanilide + H2O -> acetyl-YEVD + 4-nitroaniline; Homo sapiens [Talanian 1997]
- acetyl-YVAD-4-nitroanilide + H2O -> acetyl-YVAD + 4-nitroaniline; Homo sapiens [Talanian 1997]
- acetyl-YVAD-7-amido-4-methylcoumarin + H2O -> acetyl-YVAD + 7-amino-4-methylcoumarin (low activity towards the caspase-1 substrate); Danio rerio [Yabu 2001]
- alpha-spectrin + H2O -> ? (product: production of a 120 kDa fragment); Mus musculus [Caballero 2009]
- Asp-Glu-Val-Asp-4-nitroanilide + H2O -> Asp-Glu-Val-Asp + 4-nitroaniline; Homo sapiens, Rattus norvegicus [Ideo 2009, Danielisova 2009]
- Asp-Glu-Val-Asp-4-nitroanilide + H2O -> Asp-Glu-Val-Asp + 4-nitroaniline (caspase-3 specific substrate); Mus musculus [Bae 2009]
- benzoyl-L-Asp-L-Glu-L-Val-L-Asp-7-amido-4-methylcoumarin + H2O -> benzoyl-L-Asp-L-Glu-L-Val-L-Asp + 7-amino-4-methylcoumarin; Homo sapiens [Ganesan 2006a]
- benzyloxycarbonyl-DEVD-7-amido-4-methylcoumarin + H2O -> benzyloxycarbonyl-DEVD + 7-amino-4-methylcoumarin; Homo sapiens [Roy 1997]
- beta-N-acetylglucosaminidase + H2O -> ? (mapping of the celavage site by Edman sequencing, the site is a noncanonical recognition site that occurs after Asp413 of the SVVD sequence in human substrate O-GlcNAcase, mutation D413A abrogates cleavage by caspase-3 both in vitro and in vivo); Homo sapiens [Butkinaree 2008]
- biotinylated acetyl-CDEVDK + H2O -> biotinylated acetyl-CDEVD + Lys; Homo sapiens [Valanne 2008]
- cytokeratine 18 + H2O -> ?; Homo sapiens [Arisan 2009]
- D4 G-protein dissociation inhibitor + H2O -> ? (cleavage site is DELD-/-); Homo sapiens [Thornberry 1997]
- DEVD-4-nitroanilide + H2O -> DEVD + 4-nitroaniline; Rattus norvegicus, Homo sapiens [Gottlob 1998, Krebs 2000, Fang 2009, Shen 2008, Nakatsumi 2010]
- DEVD-7-amido-4-fluoromethylcoumarin + H2O -> DEVD + 7-amino-4-fluoromethylcoumarin; Homo sapiens, Rattus norvegicus [McGonigal 2008, Podichetty 2009, van Raam 2008, Azab 2009, Sun 2009]
- DEVD-7-amido-4-methylcoumarin + H2O -> DEVD + 7-amino-4-methylcoumarin; Homo sapiens [Li 2008]
- DEVD-7-amido-4-trifluoromethylcoumarin + H2O -> DEVD + 7-amino-4-trifluoromethylcoumarin; Homo sapiens [Bagchi 2010]
- DEVD-amido-4-trifluoromethylcoumarin + H2O -> DEVD + amino-4-trifluoromethylcoumarin; Homo sapiens [Tavari 2016]
- DEVD-FQ + H2O -> N2-acetyl-L-lysyl-L-lysyl-L-lysyl-L-arginyl-L-lysyl-L-valyl-beta-alanyl-N6-[[1-([2-[(3E)-3-(2,3-dihydro-1H-indolium-1-ylidene)-6-(2,3-dihydro-1H-indol-1-yl)-3H-xanthen-9-yl]phenyl]sulfonyl)piperidin-4-yl]carbonyl]-L-lysyl-N-[(2R)-2-(carboxymethyl)-3-[[(2S)-1-[[(1S)-1,2-dicarboxyethyl]amino]-3-methyl-1-oxobutan-2-yl]amino]-3-oxopropyl]-D-phenylalaninamide + L-alanyl-N-[2-[(6-[3,3-dimethyl-2-[(1E,3E,5E)-5-(1,3,3-trimethyl-1,3-dihydro-2H-indol-2-ylidene)penta-1,3-dien-1-yl]-3H-indolium-1-yl]hexanoyl)amino]ethyl]-L-prolinamide (highly selective substrate for caspase-3); Homo sapiens [Samiulla 2012]
- DEVD-NucView488 + H2O -> ? (the highly cell-permeable caspase-3 substrate is obtained by linking a fluorogenic DNA-binding dye to the caspase-3 recognition sequence that renders the dye nonfunctional. On substrate cleavage, the dye is released and becomes highly fluorescent on binding to DNA. DEVD-NucView488 detects caspase-3 activation within a live-cell population much earlier and with higher sensitivity compared with other apoptosis reagents. Cells incubated with DEVD-NucView488 exhibit no toxicity and normal apoptotic progression. DEVD-NucView488 is an ideal substrate for kinetic studies of caspase-3 activation because it detects caspase-3 activity in real-time and also efficiently labels DNA in nuclei of caspase-3-activated cells for real-time fluorescent visualization of apoptotic morphology); Homo sapiens [Cen 2008]
- DNA-dependent protein kinase CS + H2O -> ? (cleavage site is DEVD-/-); Homo sapiens [Thornberry 1997]
- DW3-FQ + H2O -> N2-acetyl-L-lysyl-L-lysyl-L-lysyl-L-arginyl-L-lysyl-L-valyl-beta-alanyl-N6-[[1-([2-[(3E)-3-(2,3-dihydro-1H-indolium-1-ylidene)-6-(2,3-dihydro-1H-indol-1-yl)-3H-xanthen-9-yl]phenyl]sulfonyl)piperidin-4-yl]carbonyl]-L-lysyl-N-[(2R)-2-(carboxymethyl)-3-[[(3S)-1-[[(2S)-1-[[(1S)-1,2-dicarboxyethyl]amino]-1-oxo-3-phenylpropan-2-yl]amino]-5-methyl-1-oxohexan-3-yl]amino]-3-oxopropyl]-D-phenylalaninamide + L-alanyl-N-[2-[(6-[3,3-dimethyl-2-[(1E,3E,5E)-5-(1,3,3-trimethyl-1,3-dihydro-2H-indol-2-ylidene)penta-1,3-dien-1-yl]-3H-indolium-1-yl]hexanoyl)amino]ethyl]-L-prolinamide; Homo sapiens [Samiulla 2012]
- eIF4G + H2O -> ?; Homo sapiens [Marissen 1998]
- epidermal growth factor receptor + H2O -> ?; Homo sapiens [Bae 2001]
- glutaredoxin-1 + H2O -> ? (murine or human protein substrate, the putative cleavage site of caspase-3, amino acids 56-59 EFVD and 56-59 AIQD, which has predicted affiffinity toward glutamic and aspartic acid residues; product: cleavage produces a 8 kDA fragment); Homo sapiens [Anathy 2009]
- huntingtin + H2O -> (not stated); Homo sapiens [Goldberg 1996]
- huntingtin + H2O -> ? (cleavage site is DEED-/-); Homo sapiens [Thornberry 1997]
- ICAD + H2O -> ? (caspase 3-mediated cleavage of the caspase-activated deoxyribonuclease inhibitor, ICAD); Homo sapiens [McGonigal 2008]
- IETD-4-nitroanilide + H2O -> IETD + 4-nitroaniline; Rattus norvegicus, Homo sapiens [Aghazadeh 2011, Glazer 2010]
- IETD-7-amido-4-fluoromethylcoumarin + H2O -> IETD + 7-amino-4-fluoromethylcoumarin; Homo sapiens [van Raam 2008]
- Ile-Glu-Thr-Asp-4-nitroanilide + H2O -> Ile-Glu-Thr-Asp + 4-nitroaniline; Homo sapiens [Cheah 2009]
- LLVY-4-methylcoumarin 7-amide + H2O -> LLVY + 7-amino-4-methylcoumarin; Mus musculus [Wang 2010b]
- mammalian sterile 20-like kinase 1 + H2O -> ? (i.e. Mst1); Homo sapiens [Song 2008]
- Mcl-1 + H2O -> ? (antiapoptotic protein); Homo sapiens [Pan 2007]
- MDM2 oncoprotein + H2O -> ?; Homo sapiens [Erhadt 1997]
- N-(5(6)-carboxyfluoresceinyl)-6-aminohexanoyl-Asp-Ala-Pro-Asp-6-aminohexanoyl-N6-[methyl red]-Lys-[N-(6-aminohexyl)-Gly]8-N2-(6-aminohexyl)-Gly-NH2 + H2O -> ?; Homo sapiens [Perez-Lopez 2016]
- N-(5(6)-carboxyfluoresceinyl)-6-aminohexanoyl-Asp-Ala-Val-Asp-6-aminohexanoyl-N6-[methyl red]-Lys-[N-(6-aminohexyl)-Gly]8-N2-(6-aminohexyl)-Gly-NH2 + H2O -> ?; Homo sapiens [Perez-Lopez 2016]
- N-(5(6)-carboxyfluoresceinyl)-6-aminohexanoyl-Asp-Asn-Pro-Asp-6-aminohexanoyl-N6-[methyl red]-Lys-[N-(6-aminohexyl)-Gly]8-N2-(6-aminohexyl)-Gly-NH2 + H2O -> ?; Homo sapiens [Perez-Lopez 2016]
- N-(5(6)-carboxyfluoresceinyl)-6-aminohexanoyl-Asp-Asn-Val-Asp-6-aminohexanoyl-N6-[methyl red]-Lys-[N-(6-aminohexyl)-Gly]8-N2-(6-aminohexyl)-Gly-NH2 + H2O -> ?; Homo sapiens [Perez-Lopez 2016]
- N-(5(6)-carboxyfluoresceinyl)-6-aminohexanoyl-Asp-Glu-Val-Asp-6-aminohexanoyl-N6-[methyl red]-Lys-[N-(6-aminohexyl)-Gly]8-N2-(6-aminohexyl)-Gly-NH2 + H2O -> ?; Homo sapiens [Perez-Lopez 2016]
- N-(5(6)-carboxyfluoresceinyl)-6-aminohexanoyl-Asp-Gly-Pro-Asp-6-aminohexanoyl-N6-[methyl red]-Lys-[N-(6-aminohexyl)-Gly]8-N2-(6-aminohexyl)-Gly-NH2 + H2O -> ?; Homo sapiens [Perez-Lopez 2016]
- N-(5(6)-carboxyfluoresceinyl)-6-aminohexanoyl-Asp-Gly-Val-Asp-6-aminohexanoyl-N6-[methyl red]-Lys-[N-(6-aminohexyl)-Gly]8-N2-(6-aminohexyl)-Gly-NH2 + H2O -> ?; Homo sapiens [Perez-Lopez 2016]
- N-(5(6)-carboxyfluoresceinyl)-6-aminohexanoyl-Asp-Leu-Pro-Asp-6-aminohexanoyl-N6-[methyl red]-Lys-[N-(6-aminohexyl)-Gly]8-N2-(6-aminohexyl)-Gly-NH2 + H2O -> ?; Homo sapiens [Perez-Lopez 2016]
- N-(5(6)-carboxyfluoresceinyl)-6-aminohexanoyl-Asp-Leu-Pro-Asp-N6-[methyl red]-Lys-6-aminohexanoyl-[N-(6-aminohexyl)-Gly]8-N2-(6-aminohexyl)-Gly-NH2 + H2O -> ? (the substrate is able to detect and quantify caspase-3 activity in apoptotic cells without cross-reactivity by caspase-7); Homo sapiens [Perez-Lopez 2016]
- N-(5(6)-carboxyfluoresceinyl)-6-aminohexanoyl-Asp-Leu-Val-Asp-6-aminohexanoyl-N6-[methyl red]-Lys-[N-(6-aminohexyl)-Gly]8-N2-(6-aminohexyl)-Gly-NH2 + H2O -> ?; Homo sapiens [Perez-Lopez 2016]
- N-(5(6)-carboxyfluoresceinyl)-6-aminohexanoyl-Asp-Val-Pro-Asp-6-aminohexanoyl-N6-[methyl red]-Lys-[N-(6-aminohexyl)-Gly]8-N2-(6-aminohexyl)-Gly-NH2 + H2O -> ?; Homo sapiens [Perez-Lopez 2016]
- N-(5(6)-carboxyfluoresceinyl)-6-aminohexanoyl-Asp-Val-Val-Asp-6-aminohexanoyl-N6-[methyl red]-Lys-[N-(6-aminohexyl)-Gly]8-N2-(6-aminohexyl)-Gly-NH2 + H2O -> ?; Homo sapiens [Perez-Lopez 2016]
- N-acetyl-Asp-Glu-Val-Asp 4-nitroanilide + H2O -> ?; Homo sapiens [Cao 2009]
- N-acetyl-Asp-Glu-Val-Asp-7-amido-4-methylcoumarin + H2O -> N-acetyl-Asp-Glu-Val-Asp + 7-amino-4-methylcoumarin; Homo sapiens [Samiulla 2012]
- N-acetyl-Asp-Glu-Val-Asp-7-amido-4-trifluoromethylcoumarin + H2O -> N-acetyl-Asp-Glu-Val-Asp + 7-amino-4-trifluoromethylcoumarin; Solanum tuberosum [Fernandez 2015]
- N-acetyl-DEVD-4-trifluoromethylcoumarin 7-amide + H2O -> N-acetyl-DEVD + 7-amino-4-trifluoromethylcoumarin; Homo sapiens [Wu 2011]
- N-acetyl-DEVD-7-amido-4-fluoromethylcoumarin + H2O -> N-acetyl-DEVD + 7-amino-4-fluoromethylcoumarin; Homo sapiens [Vickers 2013]
- N-acetyl-DEVD-N'-morpholinecarbonyl-rhodamine 110 + H2O -> ?; Homo sapiens [Dia 2010]
- N-acetyl-L-Asp-L-Glu-L-Val-L-Asp-N'-morpholinecarbonyl-rhodamine 110 + H2O -> ? (cell-permeable substrate, high turnover rate and sensitivity both in enzyme solution and in living cells); Homo sapiens [Wang 2005]
- N-acetyl-LDEVD-7-amido-4-methylcoumarin + H2O -> N-acetyl-LDEVD + 7-amino-4-methylcoumarin; Homo sapiens [Liu 2013, Wu 2014]
- N-carbobenzyloxy-DEVD-R110 + H2O -> ? (a fluorescent substrate); Cricetulus griseus [Dorai 2009]
- no cleavage of lamin A; products: (not stated); Homo sapiens [Takahashi 1996]
- nuclear mitotic apparatus protein + H2O -> ? (cleavage at sites distinct from caspase-6); Homo sapiens [Hirata 1998]
- p65/RelA + H2O -> ? (caspase-3-mediated carboxy-terminal fragment of p65/RelA production, no activity with substrate mutants V91L/D94E, D97E, and D94E/D97E); Homo sapiens [Coiras 2008]
- poly(ADP-ribose) polymerase + H2O -> (not stated); Homo sapiens [Tewari 1995, Takahashi 1996]
- poly(ADP-ribose) polymerase + H2O -> ?; Mus musculus, Mus musculus C3H/An, Homo sapiens [van de Craen 1997, Decker 2000, Shin 2001, Essmann 2000]
- poly(ADP-ribose) polymerase + H2O -> ? (bovine poly(ADP-ribose) polymerase); Homo sapiens [Perry 1997]
- poly(ADP-ribose) polymerase + H2O -> ? (caspase cleaves at a DEVD-G motif); Homo sapiens [Rheaume 1997]
- poly(ADP-ribose) polymerase + H2O -> ? (cleavage site: DEVD-/-); Homo sapiens [Thornberry 1997]
- poly(ADP-ribose) polymerase + H2O -> ? (very high cleavage); Homo sapiens [Margolin 1997]
- pre-interleukin-18 + H2O -> interleukin-18 + ?; Homo sapiens [Pirhonen 2001]
- pre-interleukin-1beta + H2O -> ? (product: a 28000 Da fragement and a 17000 Da fragement, less efficient hydrolysis than with caspase-1); Mus musculus, Mus musculus C3H/An [van de Craen 1997]
- pro-Mch2alpha + H2O -> ? (the enzyme processes pro-Mch2alpha at three aspartate processing sites, Asp23, Asp179, and Asp193, to produce the large p18 and small p11 subunits of the mature Mch2alpha enzyme); Homo sapiens [Srinivasula 1996]
- pro-Mch6 + H2O -> ? (the enzyme processes proMch6 preferentially at Asp330 to generate two subunits of molecular masses 37000 Da and 10000 Da); Homo sapiens [Srinivasula 1996]
- procaspase-6 + H2O -> caspase-6 + ? (activation); Mus musculus, Homo sapiens [Jin 2009]
- protein kinase Cdelta + H2O -> ? (the phosphorylation of Tyr332 is necessary for the caspase 3-dependent cleavage of protein kinase Cdelta); Homo sapiens [Lu 2007]
- protein kinase Czeta + H2O -> ? (major cleavage site EETD-/-G, also cleaves at DGMD-/-G and DSED-/-L); Homo sapiens [Smith 2000]
- protein phosphatase-1 inhibitor-3 + H2O -> ? (recombinant His6-tagged substrate protein expressed in Escherichia coli, substrate mutant D49A is not cleaved by caspase-3); Homo sapiens [Huang 2008b]
- RFC140 + H2O -> ? (cleavage at three sites: DEVD723G, DLVD922S and IETD1117A); Homo sapiens [Rheaume 1997]
- Rpt5 + H2O -> ?; Mus musculus [Wang 2010b]
- sterol regulatory element-binding protein + H2O -> ? (cleavage site is DEPD-/-); Homo sapiens [Thornberry 1997]
- tau protein + H2O -> ? (peptides are designed from 441-mer major human Tau protein sequence that encompasses the proposed caspase-3 cleavage site (Asp421-/-Ser422). While the control peptide is efficiently cleaved by caspase-3 at Asp421-/-Ser422 site producing the expected N- and C-terminal fragment peptides, the corresponding phospho-Ser422 peptide remains completely resistant to the cleavage. Substitution of Asp421 by its dextro isoform also blocks peptide cleavage by caspase-3. However substitution of Ser422 by its dextro isoform in the peptide does not affect the cleavage significantly); Homo sapiens [Sandhu 2017]
- the preferred cleavage sequence is DEVD-/-; products: (not stated); Homo sapiens [Chang 2000]
- transcription factor Pax7 + H2O -> ?; Mus musculus [Dick 2015]

References:
[Srinivasula 1996] Srinivasula, S.M.; Fernandes-Alnemri, T.; Zangrilli, J.; Robertson, N.; Armstrong, R.C.; Wang, L.; Trapani, J.A.; Tomaselli, K.J.; Litwack, G.; Alnemri E.S. The Ced-3/interleukin 1beta converting enzyme-like homolog Mch6 and the lamin-cleaving enzyme Mch2alpha are substrates for the apoptotic mediator CPP32 (1996), J. Biol. Chem., 271, 27099-27106.
[Chang 2000] Chang, H.Y.; Yang, X. Proteases from cell suicide: functions and regulation of caspases (2000), Microbiol. Mol. Biol. Rev., 64, 821-846.
[Thornberry 1997] Thornberry, N.A.; Rano, T.A.; Peterson, E.P.; et al. A combinatorial approach defines specificities of members of the caspase family and granzyme B. Functional relationships established for key mediators of apoptosis (1997), J. Biol. Chem., 272, 17907-17911.
[van de Craen 1997] van de Craen, M.; Vandenabeele, P.; Declercq, W.; van den Brande, I.; van Loo, G.; Molemans, F.; Schotte, P.; van Criekinge, W.; Beyaert, R.; Fiers, W. Characterization of seven murine caspase family members (1997), FEBS Lett., 403, 61-69.
[Talanian 1997] Talanian, R.V.; Quinlan, C.; Trautz, S.; Hackett, M.C.; Mankovich, J.A.; Banach, D.; Ghayur, T.; Brady, K.D.; Wong, W.W. Substrate specificities of caspase family proteases (1997), J. Biol. Chem., 272, 9677-9682.
[Hirata 1998] Hirata, H.; Takahashi, A.; Kobayashi, S.; Yonehara, S.; Sawai, H.; Okazaki, T.; Yamamoto, K.; Sasada, M. Caspases are activated in a branched protease cascade and control didtinct downstream processes in fas-induced apoptosis (1998), J. Exp. Med., 187, 587-600.
[Tewari 1995] Tewari, M.; Quan, L.T.; O'Rourke, K.; Desnoyers, S.; Zeng, Z.; Beidler, D.R.; Poirier, G.G.; Salvesen, G.S.; Dixit, V.M. Yama/CPP32 beta, a mammalian homolog of CED-3, is a CrmA-inhibitable protease that cleaves the death substrate poly(ADP-ribose) polymerase (1995), Cell, 81, 801-809.
[Goldberg 1996] Goldberg, Y.P.; Nicholson, D.W.; Rasper, D.M.; Kalchman, M.A.; Koide, H.B.; et al. Cleavage of huntingtin by apopain, a proapoptotic cysteine protease, is modulated by the polyglutamine tract (1996), Nat. Genet., 13, 442-449.
[Decker 2000] Decker, P.; Isenberg, D.; Muller, S. Inhibition of caspase-3-mediated poly(ADP-ribose) polymerase (PARP) apoptotic cleavage by human PARP autoantibodies and effect on cells undergoing apoptosis (2000), J. Biol. Chem., 275, 9043-9046.
[Guo 2001] Guo, Z.; Xian, M.; Zhang, W.; McGill, A.; Wang, P.G. N-nitrosoanilines: a new class of caspase-3 inhibitors (2001), Bioorg. Med. Chem., 9, 99-106.
[Gottlob 1998] Gottlob, K.; Fulco, M.; Levrero, M.; Graessmann, A. The hepatitis B virus HBx protein inhibits caspase 3 activity (1998), J. Biol. Chem., 273, 33347-33353.
[Erhadt 1997] Erhadt, P.; Tomaselli, K.J.; Cooper, G.M. Identification of the MDM2 oncoprotein as a substrate for CPP32-like apoptotic proteases (1997), J. Biol. Chem., 272, 15049-15052.
[Krebs 2000] Krebs, J.F.; Srinivasan, A.; Wong, A.M.; Tomaselli, K.J.; Fritz, L.C.; Wu, J.C. Heavy membrane-associated caspase 3: identification, isolation, and characterization (2000), Biochemistry, 39, 16056-16063.
[Marissen 1998] Marissen, W.E.; Lloyd, R.E. Eukaryotic translation initiation factor 4G is targeted for proteolytic cleavage by caspase 3 during inhibition of translation in apoptotic cells (1998), Mol. Cell. Biol., 18, 7565-7574.
[Rheaume 1997] Rheaume, E.; Cohen, L.Y.; Uhlmann, F.; Lazure, C.; Alam, A.; Hurwitz, J.; Sekaly, R.P.; Denis, F. The large subunit of replication factor C is a substrate for caspase-3 in vitro and is cleaved by a caspase-3-like protease during Fas-mediated apoptosis (1997), EMBO J., 16, 6346-6354.
[Roy 1997] Roy, N.; Deveraux, Q.L.; Takahashi, R.; Salvesen, G.S.; Reed, J.C. The c-IAP-1 and c-IAP-2 proteins are direct inhibitors of specific caspases (1997), EMBO J., 16, 6914-6925.
[Shin 2001] Shin, S.; Sung, B.J.; Cho, Y.S.; Kim, H.J.; Ha, N.C.; Hwang, J.I.; Chung, C.W.; Jung, Y.K.; Oh, B.H. An anti-apoptotic protein human survivin is a direct inhibitor of caspase-3 and -7 (2001), Biochemistry, 40, 1117-1123.
[Smith 2000] Smith, L.; Chen, L.; Reyland, M.E.; DeVries, T.A.; Talanian, R.V.; Omura, S.; Smith, J.B. Activation of atypical protein kinase C zeta by caspase processing and degradation by the ubiquitin-proteasome system (2000), J. Biol. Chem., 275, 40620-40627.
[Takahashi 1996] Takahashi, A.; Alnemri, E.S.; Lazebnik, Y.A.; Fernandes-Alnemri, T.; Litwack, G.; Moir, R.D.; Goldman, R.D.; Poirier, G.G.; Kaufmann, S.H.; Earnshaw, W.C. Cleavage of lamin A by Mch2 alpha but not CPP32: multiple interleukin 1 beta-converting enzyme-related proteases with distinct substrate recognition properties are active in apoptosis (1996), Proc. Natl. Acad. Sci. USA, 93, 8395-8400.
[Yabu 2001] Yabu, T.; Kishi, S.; Okazaki, T.; Yamashita, M. Characterization of zebrafish caspase-3 and induction of apoptosis through ceramide generation in fish fathead minnow tailbud cells and zebrafish embryo (2001), Biochem. J., 360, 39-47.
[Essmann 2000] Essmann, F.; Wieder, T.; Otto, A.; Muller, E.C.; Dorken, B.; Daniel, P.T. GDP dissociation inhibitor D4-GDI (Rho-GDI 2), but not the homologous rho-GDI 1, is cleaved by caspase-3 during drug-induced apoptosis (2000), Biochem. J., 346, 777-783.
[Perry 1997] Perry, D.K.; Smyth, M.J.; Stennicke, H.R.; Salvesen, G.S.; Duriez, P.; Poirier, G.G.; Hannun, Y.A. Zinc is a potent inhibitor of the apoptotic protease, caspase-3. A novel target for zinc in the inhibition of apoptosis (1997), J. Biol. Chem., 272, 18530-18533.
[Margolin 1997] Margolin, N.; Raybuck, S.A.; Wilson, K.P.; Chen, W.; Fox, T.; Gu, Y.; Livingston, D.J. Substrate and inhibitor specificity of interleukin-1beta-converting enzyme and related caspases (1997), J. Biol. Chem., 272, 7223-7228.
[Pirhonen 2001] Pirhonen, J.; Sareneva, T.; Julkunen, I.; Matikainen, S. Virus infection induces proteolytic processing of IL-18 in human macrophages via caspase-1 and caspase-3 activation (2001), Eur. J. Immunol., 31, 726-733.
[Bae 2001] Bae, S.S.; Choi, J.H.; Oh, Y.S.; Perry, D.K.; Ryu, S.H.; Suh, P.G. Proteolytic cleavage of epidermal growth factor receptor by caspases (2001), FEBS Lett., 491, 16-20.
[Wang 2005] Wang, Z.Q.; Liao, J.; Diwu, Z. N-DEVD-N-morpholinecarbonyl-rhodamine 110: novel caspase-3 fluorogenic substrates for cell-based apoptosis assay (2005), Bioorg. Med. Chem. Lett., 15, 2335-2338.
[Ganesan 2006a] Ganesan, R.; Mittl, P.R.; Jelakovic, S.; Gruetter, M.G. Extended substrate recognition in caspase-3 revealed by high resolution X-ray structure analysis (2006), J. Mol. Biol., 359, 1378-1388.
[Fang 2006] Fang, B.; Boross, P.I.; Tozser, J.; Weber, I.T. Structural and kinetic analysis of caspase-3 reveals role for S5 binding site in substrate recognition (2006), J. Mol. Biol., 360, 654-666.
[Valencia 2007] Valencia, C.A.; Bailey, C.; Liu, R. Novel zebrafish caspase-3 substrates (2007), Biochem. Biophys. Res. Commun., 361, 311-316.
[Lu 2007] Lu, W.; Lee, H.K.; Xiang, C.; Finniss, S.; Brodie, C. The phosphorylation of tyrosine 332 is necessary for the caspase 3-dependent cleavage of PKCdelta and the regulation of cell apoptosis (2007), Cell. Signal., 19, 2165-2173.
[Song 2008] Song, J.J.; Lee, Y.J. Differential cleavage of Mst1 by caspase-7/-3 is responsible for TRAIL-induced activation of the MAPK superfamily (2008), Cell. Signal., 20, 892-906.
[Cen 2008] Cen, H.; Mao, F.; Aronchik, I.; Fuentes, R.J.; Firestone, G.L. DEVD-NucView488: a novel class of enzyme substrates for real-time detection of caspase-3 activity in live cells (2008), FASEB J., 22, 2243-2252.
[Pan 2007] Pan, J.; Quintas-Cardama, A.; Manshouri, T.; Giles, F.J.; Lamb, P.; Tefferi, A.; Cortes, J.; Kantarjian, H.; Verstovsek, S. The novel tyrosine kinase inhibitor EXEL-0862 induces apoptosis in human FIP1L1-PDGFR-alpha-expressing cells through caspase-3-mediated cleavage of Mcl-1 (2007), Leukemia, 21, 1395-1404.
[Valanne 2008] Valanne, A.; Malmi, P.; Appelblom, H.; Niemelae, P.; Soukka, T. A dual-step fluorescence resonance energy transfer-based quenching assay for screening of caspase-3 inhibitors (2008), Anal. Biochem., 375, 71-81.
[Cheah 2009] Cheah, Y.H.; Nordin, F.J.; Tee, T.T.; Azimahtol, H.L.; Abdullah, N.R.; Ismail, Z. Antiproliferative property and apoptotic effect of xanthorrhizol on MDA-MB-231 breast cancer cells (2009), Anticancer Res., 28, 3677-3689.
[Ideo 2009] Ideo, A.; Hashimoto, K.; Shimada, J.; Kawase, M.; Sakagami, H. Type of cell death induced by alpha-trifluoromethyl acyloins in oral squamous cell carcinoma (2009), Anticancer Res., 29, 175-181.
[Fang 2009] Fang, B.; Fu, G.; Agniswamy, J.; Harrison, R.W.; Weber, I.T. Caspase-3 binds diverse P4 residues in peptides as revealed by crystallography and structural modeling (2009), Apoptosis, 14, 741-752.
[McGonigal 2008] McGonigal, K.; Tanha, J.; Palazov, E.; Li, S.; Gueorguieva-Owens, D.; Pandey, S. Isolation and functional characterization of single domain antibody modulators of caspase-3 and apoptosis (2008), Appl. Biochem. Biotechnol., 157, 226-236.
[Podichetty 2009] Podichetty, A.K.; Faust, A.; Kopka, K.; Wagner, S.; Schober, O.; Schaefers, M.; Haufe, G. Fluorinated isatin derivatives. Part 1: synthesis of new N-substituted (S)-5-[1-(2-methoxymethylpyrrolidinyl)sulfonyl]isatins as potent caspase-3 and -7 inhibitors (2009), Bioorg. Med. Chem., 17, 2680-2688.
[Cao 2009] Cao, X.H.; Liao, Z.Y.; Wang, C.L.; Cai, P.; Yang, W.Y.; Lu, M.F.; Huang, G.W. Purification and antitumour activity of a lipopeptide biosurfactant produced by Bacillus natto TK-1 (2009), Biotechnol. Appl. Biochem., 52, 97-106.
[Dorai 2009] Dorai, H.; Kyung, Y.S.; Ellis, D.; Kinney, C.; Lin, C.; Jan, D.; Moore, G.; Betenbaugh, M.J. Expression of anti-apoptosis genes alters lactate metabolism of chinese hamster ovary cells in culture (2009), Biotechnol. Bioeng., 103, 592-608.
[van Raam 2008] van Raam, B.J.; Drewniak, A.; Groenewold, V.; van den Berg, T.K.; Kuijpers, T.W. Granulocyte colony-stimulating factor delays neutrophil apoptosis by inhibition of calpains upstream of caspase-3 (2008), Blood, 112, 2046-2054.
[Azab 2009] Azab, S.S.; Salama, S.A.; Abdel-Naim, A.B.; Khalifa, A.E.; El-Demerdash, E.; Al-Hendy, A. 2-Methoxyestradiol and multidrug resistance: can 2-methoxyestradiol chemosensitize resistant breast cancer cells? (2009), Breast Cancer Res. Treat., 113, 9-19.
[Arisan 2009] Arisan, E.D.; Kutuk, O.; Tezil, T.; Bodur, C.; Telci, D.; Basaga, H. Small inhibitor of Bcl-2, HA14-1, selectively enhanced the apoptotic effect of cisplatin by modulating Bcl-2 family members in MDA-MB-231 breast cancer cells (2009), Breast Cancer Res. Treat., 119, 271-281.
[Danielisova 2009] Danielisova, V.; Gottlieb, M.; Nemethova, M.; Krav?ukova, P.; Domorakova, I.; Mechirova, E.; Burda, J. Bradykinin postconditioning protects pyramidal CA1 neurons against delayed neuronal death in rat hippocampus (2009), Cell. Mol. Neurobiol., 29, 871-878.
[Jin 2009] Jin, D.; Ojcius, D.M.; Sun, D.; Dong, H.; Luo, Y.; Mao, Y.; Yan, J. Leptospira interrogans induces apoptosis in macrophages via caspase-8- and caspase-3-dependent pathways (2009), Infect. Immun., 77, 799-809.
[Huang 2008b] Huang, H.S.; Lee, E.Y. Protein phosphatase-1 inhibitor-3 is an in vivo target of caspase-3 and participates in the apoptotic response (2008), J. Biol. Chem., 283, 18135-18146.
[Butkinaree 2008] Butkinaree, C.; Cheung, W.D.; Park, S.; Park, K.; Barber, M.; Hart, G.W. Characterization of beta-N-acetylglucosaminidase cleavage by caspase-3 during apoptosis (2008), J. Biol. Chem., 283, 23557-23566.
[Anathy 2009] Anathy, V.; Aesif, S.W.; Guala, A.S.; Havermans, M.; Reynaert, N.L.; Ho, Y.S.; Budd, R.C.; Janssen-Heininger, Y.M. Redox amplification of apoptosis by caspase-dependent cleavage of glutaredoxin 1 and S-glutathionylation of Fas (2009), J. Cell Biol., 184, 241-252.
[Caballero 2009] Caballero, B.; Vega-Naredo, I.; Sierra, V.; Huidobro-Fernandez, C.; Soria-Valles, C.; De Gonzalo-Calvo, D.; Tolivia, D.; Pallas, M.; Camins, A.; Rodriguez-Colunga, M.J.; Coto-Montes, A. Melatonin alters cell death processes in response to age-related oxidative stress in the brain of senescence-accelerated mice (2009), J. Pineal Res., 46, 106-114.
[Shen 2008] Shen, L.; Zeng, S.; Chen, J.; Zhong, M.; Yang, H.; Yao, R.; Shen, H. E1A inhibits the proliferation of human cervical cancer cells (HeLa cells) by apoptosis induction through activation of HER-2/Neu/caspase-3 pathway (2008), Med. Oncol., 25, 222-228.
[Sun 2009] Sun, M.; Zhao, Y.; Gu, Y.; Xu, C. Inhibition of nNOS reduces ischemic cell death through down-regulating calpain and caspase-3 after experimental stroke (2009), Neurochem. Int., 54, 339-346.
[Bae 2009] Bae, K.H.; Moon, C.W.; Lee, Y.; Park, T.G. Intracellular delivery of heparin complexed with chitosan-g-poly(ethylene glycol) for inducing apoptosis (2009), Pharm. Res., 26, 93-100.
[Li 2008] Li, C.; Wu, Z.; Liu, M.; Pazgier, M.; Lu, W. Chemically synthesized human survivin does not inhibit caspase-3 (2008), Protein Sci., 17, 1624-1629.
[Coiras 2008] Coiras, M.; Lopez-Huertas, M.R.; Mateos, E.; Alcami, J. Caspase-3-mediated cleavage of p65/RelA results in a carboxy-terminal fragment that inhibits IkappaBalpha and enhances HIV-1 replication in human T lymphocytes (2008), Retrovirology, 5, 109.
[Dia 2010] Dia, V.P.; Mejia, E.G. Lunasin promotes apoptosis in human colon cancer cells by mitochondrial pathway activation and induction of nuclear clusterin expression (2010), Cancer Lett., 295, 44-53.
[Aghazadeh 2011] Aghazadeh, S.; Amini, R.; Yazdanparast, R.; Ghaffari, S.H. Anti-apoptotic and anti-inflammatory effects of Silybum marianum in treatment of experimental steatohepatitis (2011), Exp. Toxicol. Pathol., 63, 569-574.
[Bagchi 2010] Bagchi, P.; Dutta, D.; Chattopadhyay, S.; Mukherjee, A.; Halder, U.C.; Sarkar, S.; Kobayashi, N.; Komoto, S.; Taniguchi, K.; Chawla-Sarkar, M. Rotavirus nonstructural protein 1 suppresses virus-induced cellular apoptosis to acilitate viral growth by activating the cell survival pathways during early stages of infection (2010), J. Virol., 84, 6834-6845.
[Glazer 2010] Glazer, E.S.; Kaluarachchi, W.D.; Massey, K.L.; Zhu, C.; Curley, S.A. Bioengineered arginase I increases caspase-3 expression of hepatocellular and pancreatic carcinoma cells despite induction of argininosuccinate synthetase-1 (2010), Surgery, 148, 310-318.
[Wu 2011] Wu, Y.; Wang, D.; Wang, X.; Wang, Y.; Ren, F.; Chang, D.; Chang, Z.; Jia, B. Caspase 3 is activated through caspase 8 instead of caspase 9 during H2O2-induced apoptosis in HeLa cells (2011), Cell. Physiol. Biochem., 27, 539-546.
[Wang 2010b] Wang, X.H.; Zhang, L.; Mitch, W.E.; LeDoux, J.M.; Hu, J.; Du, J. Caspase-3 cleaves specific 19 S proteasome subunits in skeletal muscle stimulating proteasome activity (2010), J. Biol. Chem., 285, 21249-21257.
[Nakatsumi 2010] Nakatsumi, H.; Yonehara, S. Identification of functional regions defining different activity in caspase-3 and caspase-7 within cells (2010), J. Biol. Chem., 285, 25418-25425.
[Liu 2013] Liu, D.; Tian, Z.; Yan, Z.; Wu, L.; Ma, Y.; Wang, Q.; Liu, W.; Zhou, H.; Yang, C. Design, synthesis and evaluation of 1,2-benzisothiazol-3-one derivatives as potent caspase-3 inhibitors (2013), Bioorg. Med. Chem., 21, 2960-2967.
[Wu 2014] Wu, L.; Lu, M.; Yan, Z.; Tang, X.; Sun, B.; Liu, W.; Zhou, H.; Yang, C. 1,2-benzisothiazol-3-one derivatives as a novel class of small-molecule caspase-3 inhibitors (2014), Bioorg. Med. Chem., 22, 2416-2426.
[Vickers 2013] Vickers, C.J.; Gonzalez-Paez, G.E.; Wolan, D.W. Selective detection and inhibition of active caspase-3 in cells with optimized peptides (2013), J. Am. Chem. Soc., 135, 12869-12876.
[Samiulla 2012] Samiulla, D.S.; Naidu, A.; Rao, G.V.; Ramachandra, M. Discovery of indole tetrafluorophenoxymethylketone-based potent novel small molecule inhibitors of caspase-3 (2012), Org. Med. Chem. Lett., 2, 27.
[Fernandez 2015] Fernandez, M.B.; Daleo, G.R.; Guevara, M.G. Isolation and characterization of a Solanum tuberosum subtilisin-like protein with caspase-3 activity (StSBTc-3) (2015), Plant Physiol. Biochem., 86, 137-146.
[Sandhu 2017] Sandhu, P.; Naeem, M.M.; Lu, C.; Kumarathasan, P.; Gomes, J.; Basak, A. Ser422 phosphorylation blocks human Tau cleavage by caspase-3 Biochemical implications to Alzheimers Disease (2017), Bioorg. Med. Chem. Lett., 27, 642-652 .
[Tavari 2016] Tavari, M.; Malan, S.; Joubert, J. Design, synthesis, biological evaluation and docking studies of sulfonyl isatin derivatives as monoamine oxidase and caspase-3 inhibitors (2016), MedChemComm, 7, 1628-1639 .
[Perez-Lopez 2016] Perez-Lopez, A.M.; Soria-Gila, M.L.; Marsden, E.R.; Lilienkampf, A.; Bradley, M. Fluorogenic substrates for in situ monitoring of caspase-3 activity in live cells (2016), PLoS ONE, 11, e0153209 .
[Dick 2015] Dick, S.A.; Chang, N.C.; Dumont, N.A.; Bell, R.A.; Putinski, C.; Kawabe, Y.; Litchfield, D.W.; Rudnicki, M.A.; Megeney, L.A. Caspase 3 cleavage of Pax7 inhibits self-renewal of satellite cells (2015), Proc. Natl. Acad. Sci. USA, 112, E5246-E5252 .